EPO

Organism: Homo sapiens
Source: NetPath / Institute of Bioinformatics

Steps (the source gives no order):

(1) Binding
Participants: ATXN2L, EPOR
Evidence (PubMed): 11784712

(2) Transport
Moves between compartments (not named in the source): BCL3
Evidence (PubMed): 9694711

(3) Binding
Participants: PTPN11, EPOR
Evidence (PubMed): 7534299, 8639815

(4) Transport
Moves between compartments (not named in the source): PRKCD
Evidence (PubMed): 10321988

(5) Binding
Participants: INPP5D, PIK3R1:PIK3R2
Where:
  PIK3R1:PIK3R2 = complex of PIK3R1, PIK3R2
Evidence (PubMed): 12506011

(6) Transport
Moves between compartments (not named in the source): PRKCB1
Evidence (PubMed): 10627456

(7) Binding
Participants: PLCG1, EPOR
Evidence (PubMed): 15329338, 15953601

(8) Binding
Participants: SOCS2, EPOR
Evidence (PubMed): 11781573

(9) Binding
Participants: EPOR, STAT5A
Evidence (PubMed): 8977232

(10) Binding
Participants: LYN, JAK2
Evidence (PubMed): 9573010

(11) Binding
Participants: GAB1, PTPN11
Evidence (PubMed): 14982882, 10455108

(12) Binding
Participants: PLCG1, INPP5D
Evidence (PubMed): 15953601

(13) Binding
Participants: SHC1, EPOR
Evidence (PubMed): 8400282

(14) Binding
Participants: VAV1, EPOR
Evidence (PubMed): 9162069

(15) Binding
Participants: CRKL, PTPN11
Evidence (PubMed): 11443118

(16) Binding
Participants: CRK, CBL
Evidence (PubMed): 9129019

(17) Binding
Participants: PIK3R1, GAB1
Evidence (PubMed): 12506011, 10455108

(18) Binding
Participants: EPOR
Evidence (PubMed): 8790354, 8196600

(19) Binding
Participants: SHC1, GRB2
Evidence (PubMed): 8400282, 9096338, 10660611, 9129019

(20) Binding
Participants: PIK3R1, EPOR
Evidence (PubMed): 15953601

(21) Binding
Participants: PLCG1, SOS2
Evidence (PubMed): 15953601

(22) Transport
Moves between compartments (not named in the source): STAT5A
Evidence (PubMed): 15677477, 8537396

(23) Transport
Moves between compartments (not named in the source): RELA
Evidence (PubMed): 11493922

(24) Binding
Participants: EPOR, MST1R
Evidence (PubMed): 14982882

(25) Binding
Participants: SHC1, GAB1
Evidence (PubMed): 14982882

(26) Binding
Participants: SOS2, GRB2
Evidence (PubMed): 15953601

(27) Binding
Participants: EPO, EPOR
Where:
  EPOR (as a complex) = complex of EPOR
Evidence (PubMed): 8790354

(28) Binding
Participants: PIK3R1:PIK3R2, VAV1
Evidence (PubMed): 9162069

(29) Binding
Participants: EPOR, PTPN6
Evidence (PubMed): 7889566

(30) Binding
Participants: GAB2, PTPN11
Evidence (PubMed): 14982882, 10455108

(31) Binding
Participants: EPOR, CBL
Evidence (PubMed): 11443118

(32) Binding
Participants: PIK3R1, GAB2
Evidence (PubMed): 12506011, 10455108

(33) Binding
Participants: SH2B2, CBL
Evidence (PubMed): 10374881

(34) Binding
Participants: VAV1, JAK2
Evidence (PubMed): 9162069

(35) Binding
Participants: EPOR, LYN
Evidence (PubMed): 9573010

(36) Binding
Participants: SH2B2, EPOR
Evidence (PubMed): 10374881

(37) Binding
Participants: GRB2, CBL
Evidence (PubMed): 9129019

(38) Binding
Participants: PIK3R1:PIK3R2, IRS2
Evidence (PubMed): 12506011, 9334184

(39) Binding
Participants: SHC1, GAB2
Evidence (PubMed): 14982882

(40) Binding
Participants: STAT5B, EPOR
Evidence (PubMed): 8977232

(41) Binding
Participants: EPOR, PLCG2
Evidence (PubMed): 15953601

(42) Transport
Moves between compartments (not named in the source): PRKCZ
Evidence (PubMed): 10321988

(43) Binding
Participants: SOCS3, EPOR
Evidence (PubMed): 12027890, 10882725

(44) Binding
Participants: INPP5D, EPOR
Evidence (PubMed): 10660611

(45) Transport
Moves between compartments (not named in the source): PRKCA
Evidence (PubMed): 10627456

(46) Binding
Participants: GRAP, EPOR
Evidence (PubMed): 8647802

(47) Transport
Moves between compartments (not named in the source): STAT5B
Evidence (PubMed): 15677477, 8537396

(48) Binding
Participants: EPOR, CRKL
Evidence (PubMed): 11443118

(49) Binding
Participants: IRS2, EPOR
Evidence (PubMed): 9334184

(50) Binding
Participants: GAB1, EPOR
Evidence (PubMed): 10455108

(51) Binding
Participants: SOCS3, JAK2
Evidence (PubMed): 10882725

(52) Binding
Participants: EPOR, JAK2
Evidence (PubMed): 8343951, 11779507

(53) Binding
Participants: GRB2, PTPN11
Evidence (PubMed): 7534299, 9129019

(54) Binding
Participants: INPP5D:PTPN11:SHC1:GRB2, EPOR
Where:
  INPP5D:PTPN11:SHC1:GRB2 = complex of INPP5D, PTPN11, SHC1, GRB2
Evidence (PubMed): 10660611

(55) Binding
Participants: CISH, EPOR
Evidence (PubMed): 11781573, 9774439

(56) Binding
Participants: CRKL, CBL
Evidence (PubMed): 11443118

(57) Binding
Participants: SYK, EPOR
Evidence (PubMed): 9852052

(58) Binding
Participants: CRKL, RAPGEF1
Evidence (PubMed): 10514505

(59) Transport
Moves between compartments (not named in the source): STAT1
Evidence (PubMed): 8537396

(60) Binding
Participants: KIT, EPOR
Evidence (PubMed): 7545788, 9050860

(61) Binding
Participants: GRB2, EPOR
Evidence (PubMed): 7534299, 9129019

(62) Binding
Participants: SHC1, INPP5D
Evidence (PubMed): 10660611

(63) Binding
Participants: CRKL, INPP5D
Evidence (PubMed): 11443118

(64) Binding
Participants: VAV1, TEC
Evidence (PubMed): 7651724

(65) Phosphorylation
PTPN11 => PTPN11 {phosphorylated residue}

(66) Phosphorylation
SYK => SYK {phosphorylated residue}
Catalysed by: SYK
Evidence (PubMed): 9852052

(67) Phosphorylation
JAK2 => JAK2 {O4'-phospho-tyrosine at 1007, O4'-phospho-tyrosine at 913, O4'-phospho-tyrosine at 1008}

(68) Phosphorylation
IRS2 => IRS2 {phosphorylated residue}

(69) Phosphorylation
STAT1 => STAT1 {phosphorylated residue}

(70) Phosphorylation
GATA4 => GATA4 {phosphorylated residue}

(71) Phosphorylation
PLCG2 => PLCG2 {phosphorylated residue}

(72) Phosphorylation
GSK3B => GSK3B {O-phospho-serine at 9}

(73) Phosphorylation
PAG1 => PAG1 {O4'-phospho-tyrosine at 417, O4'-phospho-tyrosine at 3117, O4'-phospho-tyrosine at 387}
Catalysed by: LYN
Evidence (PubMed): 16920712

(74) Phosphorylation
GAB2 => GAB2 {phosphorylated residue} [cytoplasm]

(75) Phosphorylation
INPP5D => INPP5D {phosphorylated residue}

(76) Phosphorylation
LYN => LYN {O4'-phospho-tyrosine at 508}

(77) Phosphorylation
GSK3A => GSK3A {O-phospho-serine at 21}
Catalysed by: AKT1
Evidence (PubMed): 16845323

(78) Phosphorylation
MAP2K2 => MAP2K2 {O-phospho-serine at 222}

(79) Phosphorylation
DAPK2 => DAPK2 {O-phospho-serine at 318}

(80) Phosphorylation
GAB1 => GAB1 {phosphorylated residue} [cytoplasm]

(81) Phosphorylation
MAPK3 => MAPK3 {O4'-phospho-tyrosine at 204, O-phospho-threonine at 202}

(82) Phosphorylation
GATA1 => GATA1 {O-phospho-serine at 310} [Nucleus]
Catalysed by: AKT1
Evidence (PubMed): 16204311

(83) Phosphorylation
MAPK9 => MAPK9 {phosphorylated residue}

(84) Phosphorylation
NFKBIA => NFKBIA {O-phospho-serine at 32, O-phospho-serine at 36}
Catalysed by: JAK2
Evidence (PubMed): 11493922

(85) Phosphorylation
MST1R => MST1R {phosphorylated residue}
Catalysed by: JAK2
Evidence (PubMed): 14982882

(86) Phosphorylation
MTOR => MTOR {phosphorylated residue}

(87) Phosphorylation
RPS6KA5 => RPS6KA5 {O-phospho-serine at 376}

(88) Phosphorylation
GAB2 => GAB2 {phosphorylated residue}

(89) Phosphorylation
CRKL => CRKL {phosphorylated residue}
Catalysed by: LYN
Evidence (PubMed): 11443118

(90) Phosphorylation
BRAF => BRAF {phosphorylated residue}

(91) Phosphorylation
AKT1 => AKT1 {O-phospho-threonine at 308, O-phospho-serine at 473} [Nucleus]

(92) Phosphorylation
EPOR => EPOR [Y]
Catalysed by: JAK2
Evidence (PubMed): 16084495, 9573010, 14527337, 19187767

(93) Phosphorylation
SGK1 => SGK1 {O-phospho-serine at 78}

(94) Phosphorylation
STAT5A => STAT5A {phosphorylated residue}
Catalysed by: SRC
Evidence (PubMed): 11641791

(95) Phosphorylation
EPOR => EPOR {O4'-phospho-tyrosine at 456, O4'-phospho-tyrosine at 489, O4'-phospho-tyrosine at 485, O4'-phospho-tyrosine at 368, O4'-phospho-tyrosine at 426, O4'-phospho-tyrosine at 504, O4'-phospho-tyrosine at 454, O4'-phospho-tyrosine at 468}

(96) Phosphorylation
NOS3 => NOS3 {phosphorylated residue}

(97) Phosphorylation
STAT5B => STAT5B {phosphorylated residue}

(98) Phosphorylation
PTPN11 => PTPN11 {phosphorylated residue}
Catalysed by: JAK2
Evidence (PubMed): 8639815

(99) Phosphorylation
FOXO1 => FOXO1 {O-phospho-threonine at 24}

(100) Phosphorylation
PIK3R2 => PIK3R2 {phosphorylated residue}

(101) Phosphorylation
NOS3 => NOS3 {O-phospho-serine at 1177} [cytoplasm]

(102) Phosphorylation
SHC1 => SHC1 {phosphorylated residue}

(103) Phosphorylation
MAP4K1 => MAP4K1 {phosphorylated residue}
Catalysed by: MAP4K1
Evidence (PubMed): 10233887

(104) Phosphorylation
STAT5A => STAT5A {O-phospho-serine at 726, O-phospho-serine at 780, O4'-phospho-tyrosine at 694}

(105) Phosphorylation
PLCG1 => PLCG1 {phosphorylated residue}

(106) Phosphorylation
PIK3R1 => PIK3R1 {phosphorylated residue}

(107) Phosphorylation
CBL => CBL {phosphorylated residue}

(108) Phosphorylation
STAT5B => STAT5B {phosphorylated residue}
Catalysed by: SRC
Evidence (PubMed): 11641791

(109) Phosphorylation
MAPK3 => MAPK3 {phosphorylated residue}

(110) Phosphorylation
STAT3 => STAT3 {O-phospho-serine at 727, O4'-phospho-tyrosine at 705}

(111) Phosphorylation
RAF1 => RAF1 {phosphorylated residue}

(112) Phosphorylation
JUN => JUN {phosphorylated residue}

(113) Phosphorylation
HCLS1 => HCLS1 {phosphorylated residue}

(114) Phosphorylation
BAD => BAD {O-phospho-serine at 136} [cytoplasm]

(115) Phosphorylation
SH2B2 => SH2B2 {phosphorylated residue}
Catalysed by: JAK2
Evidence (PubMed): 10374881

(116) Phosphorylation
MAP2K1 => MAP2K1 {O-phospho-serine at 218}

(117) Phosphorylation
RAF1 => RAF1 {O-phospho-serine at 338, O4'-phospho-tyrosine at 341} [cytoplasm]

(118) Phosphorylation
MAPK1 => MAPK1 {phosphorylated residue}

(119) Phosphorylation
FOXO3 => FOXO3 {O-phospho-threonine at 32}
Catalysed by: AKT1
Evidence (PubMed): 11896584, 10910908, 18055337

(120) Phosphorylation
EPOR => EPOR {phosphorylated residue}
Catalysed by: LYN
Evidence (PubMed): 9573010

(121) Phosphorylation
GAB1 => GAB1 {phosphorylated residue}

(122) Phosphorylation
HIST2H2BE => HIST2H2BE {phosphorylated residue} [Nucleus]
Catalysed by: AKT1
Evidence (PubMed): 18694847

(123) Phosphorylation
FOXO4 => FOXO4 {O-phospho-threonine at 32}

(124) Phosphorylation
VAV1 => VAV1 {phosphorylated residue}
Catalysed by: JAK2
Evidence (PubMed): 7651724

(125) Phosphorylation
MAPK8 => MAPK8 {phosphorylated residue}

(126) Phosphorylation
JAK2 => JAK2 {O4'-phospho-tyrosine at 913}
Catalysed by: JAK2
Evidence (PubMed): 18682290, 11504731, 7889566

(127) Phosphorylation
BCL2L11 => BCL2L11 {O-phospho-serine at 69}

Genes (52): AKT1, BAD, BCL2L11, BRAF, CBL, CRKL, DAPK2, EPOR, FOXO1, FOXO3, FOXO4, GAB1, GAB2, GATA1, GATA4, GSK3A, GSK3B, H2BC21, HCLS1, INPP5D, IRS2, JAK2, JUN, LYN, MAP2K1, MAP2K2, MAP4K1, MAPK1, MAPK3, MAPK8, MAPK9, MST1R, MTOR, NFKBIA, NOS3, PAG1, PIK3R1, PIK3R2, PLCG1, PLCG2, PTPN11, RAF1, RPS6KA5, SGK1, SH2B2, SHC1, STAT1, STAT3, STAT5A, STAT5B, SYK, VAV1